Caption: Amino acid biosynthesis pathway and corresponding heatmaps of gene expression and metabolite abundance. Rectangles colored from green to yellow indicate gene expression intensity from low to high, while rectangles shifting from blue to red depict increasing metabolite abundance. Refer to Figure 1 for abbreviations CK, LS, MS and HS. Enzyme abbreviations: PGDH, Phosphoglycerate dehydrogenase; SHM, serine hydroxymethyltransferase; THA, L-threonine aldolase; PGM, phosphoglycerate mutase; PKP, pyruvate kinase isozyme; ASA, anthranilate synthase alpha; PDC, pyruvate decarboxylase; CM, chorismate mutase; ACLA, ATP citrate-lyase; GAD, glutamate decarboxylase; IDH, isocitrate dehydrogenase; FUM, fumarate hydratase. T1 and T2 denote the two sampling times, which correspond to 15 and 30 days after treatment, respectively. CK, LS, MS and HS indicate the non-, low-, mid-, and high-salinity treatments
Paper: Multi-Omics Analysis Reveals the Regulation of Amino Acid Biosynthesis in Cyclocarya paliurus Leaves Under Salt Stress. Lei Zhang, et al. Int J Mol Sci. 2025 Nov;26(21). PMC12608903, F6
Pathway figure: Amino acid biosynthesis pathway and corresponding heatmaps of gene expression and metabolite abundance
